MNXR182411: plastoquinol-plastocyanin reductase

Reaction: plastoquinol A (MNXM680680) + 2 an oxidized plastocyanin (MNXM8977) = plastoquinone-9 (MNXM732531) + 2 a reduced plastocyanin (MNXM9034)
Not balanced or not checked.
Compounds:
- plastoquinol A (MNXM680680; seedM:cpd29046)
- an oxidized plastocyanin (MNXM8977; metacycM:Oxidized-Plastocyanins), Cu*8, charge 2, SMILES [*][*][Cu+2]([*][*])([*][*])[*][*]
- plastoquinone-9 (MNXM732531; chebi:28377), C53H80O2, charge 0, SMILES CC(C)=CCC/C(C)=C/CC/C(C)=C/CC/C(C)=C/CC/C(C)=C/CC/C(C)=C/CC/C(C)=C/CC/C(C)=C/CC/C(C)=C/CC1=CC(=O)C(C)=C(C)C1=O
- a reduced plastocyanin (MNXM9034; metacycM:Plastocyanin-Reduced), Cu*8, charge 1, SMILES [*][*][Cu+]([*][*])([*][*])[*][*]
EC numbers: 1.10.9.1 (Transferred entry: 7.1.1.6)

The same reaction in each source database:
- ModelSEED rxn37613 (plastoquinol-plastocyanin reductase; Cytochrome b6f complex; PLASTOQUINOL--PLASTOCYANIN-REDUCTASE-RXN.c.plantexp.CPDQT-459_Oxidized-Plastocyanins_PLASTOQUINONE-9_Plastocyanin-Reduced; cytochrome b6/ complex; cytochrome b6/f complex; plastoquinol/plastocyanin oxidoreductase; plastoquinol:oxidized-plastocyanin oxidoreductase): 2 Oxidized-Plastocyanins + plastoquinol A = 4 H+ + Plastoquinone A + 2 Plastocyanin-Reduced
